Thiamine diphosphate biosynthesis in Leptospira borgpetersenii serovar Hardjo-bovis (strain JB197)

Class: Cofactor biosynthesis

Member: Phosphomethylpyrimidine synthase, gene thiC (LBJ_0403), UniProt Q04VF1, EC 4.1.99.17
  5-amino-1-(5-phospho-beta-D-ribosyl)imidazole + S-adenosyl-L-methionine = 4-amino-2-methyl-5-(phosphooxymethyl)pyrimidine + CO + 5'-deoxyadenosine + formate + L-methionine + 3 H(+) [RHEA:24840]
  Cofactors: [4Fe-4S] cluster
  Evidence for the pathway: by sequence model

Sub-pathway: 4-methyl-5-(2-phosphoethyl)-thiazole from 5-(2-hydroxyethyl)-4-methylthiazole
Step 1 of 1: Hydroxyethylthiazole kinase, gene thiM (LBJ_0526), UniProt Q04V49, EC 2.7.1.50
  5-(2-hydroxyethyl)-4-methylthiazole + ATP = 4-methyl-5-(2-phosphooxyethyl)-thiazole + ADP + H(+) [RHEA:24212]
  Cofactors: Mg(2+)
  Function: Catalyzes the phosphorylation of the hydroxyl group of 4-methyl-5-beta-hydroxyethylthiazole (THZ).
  Evidence for the pathway: by sequence model
